MNXR113199: pyrrole-2-carboxylate carboxy-lyase

Reaction: hydrogencarbonate + 1H-pyrrole = pyrrole-2-carboxylate + H2O
Mass and charge balanced.
Compounds:
- hydrogencarbonate (MNXM1094693; chebi:17544), CHO3, charge -1, SMILES [H]OC(=O)[O-]
- 1H-pyrrole (MNXM1371464; chebi:19203), C4H5N, charge 0, SMILES C1=CNC=C1
- pyrrole-2-carboxylate (MNXM1590; chebi:27660), C5H4NO2, charge -1, SMILES O=C([O-])C1=CC=CN1
- H2O (WATER; mnx:WATER), H2O, charge 0, SMILES [H]O[H]
EC numbers: 4.1.1.93 (pyrrole-2-carboxylate decarboxylase)

The same reaction in each source database:
- KEGG R09795 (pyrrole-2-carboxylate carboxy-lyase): Pyrrole-2-carboxylate + H2O <=> Pyrrole + HCO3-
- MetaCyc RXN-12342: pyrrole-2-carboxylate + H2O <= a pyrrole + hydrogen carbonate
- Rhea 31379: pyrrole-2-carboxylate + H2O = 1H-pyrrole + hydrogencarbonate
- ModelSEED rxn16637 (pyrrole-2-carboxylate carboxy-lyase; R09795): H2O + Pyrrole-2-carboxylate = H2CO3 + Pyrrole
- ModelSEED rxn22787 (pyrrole-2-carboxylate decarboxylase; RXN-12342.c; pyrrole-2-carboxylate carboxy-lyase): H2O + Pyrrole-2-carboxylate = H2CO3 + Pyrroles
